Air Pollutants (part 8 of 72)
Homo sapiens, Comparative Toxicogenomics Database, MeSH D000393

- [Air Pollutants results in increased abundance of Ozone] which affects the expression of C1D mRNA (PMID 35430440)
- [Air Pollutants results in increased abundance of Particulate Matter] which results in decreased expression of C1D mRNA (PMID 37586242)
- [[Coal results in increased abundance of Smoke] which results in increased abundance of Air Pollutants] which results in decreased expression of C1GALT1 mRNA (PMID 26468118)
- [Smoke results in increased abundance of Air Pollutants] which results in decreased expression of C1GALT1 mRNA (PMID 38245732)
- [Air Pollutants results in increased abundance of Ozone] which affects the expression of C1GALT1C1 mRNA (PMID 35430440)
- [Air Pollutants results in increased abundance of Particulate Matter] which results in decreased expression of C1GALT1C1 mRNA (PMID 38156290)
- [Air Pollutants results in increased abundance of Particulate Matter] which results in decreased expression of C1ORF122 mRNA (PMID 37586242)
- [Air Pollutants results in increased abundance of Particulate Matter] which results in decreased expression of C1ORF131 mRNA (PMID 37586242)
- [Smoke results in increased abundance of Air Pollutants] which results in increased expression of C1ORF141 mRNA (PMID 38245732)
- [Air Pollutants results in increased abundance of Ozone] which affects the expression of C1ORF162 mRNA (PMID 35430440)
- [Air Pollutants results in increased abundance of Particulate Matter] which results in decreased expression of C1ORF174 mRNA (PMID 37586242)
- [Air Pollutants results in increased abundance of Particulate Matter] which results in decreased expression of C1ORF21 mRNA (PMID 38156290)
- [Air Pollutants results in increased abundance of Particulate Matter] which results in decreased expression of C1ORF216 mRNA (PMID 37586242)
- [Air Pollutants results in increased abundance of Particulate Matter] which results in decreased expression of C1ORF232 mRNA (PMID 38200189)
- [Air Pollutants results in increased abundance of Ozone] which affects the expression of C1ORF35 mRNA (PMID 35430440)
- [Air Pollutants results in increased abundance of Particulate Matter] which results in decreased expression of C1ORF52 mRNA (PMID 37586242)
- [Air Pollutants results in increased abundance of Particulate Matter] which results in decreased expression of C1ORF53 mRNA (PMID 37586242)
- [Air Pollutants results in increased abundance of [Acrolein co-treated with methacrylaldehyde co-treated with alpha-pinene co-treated with Ozone]] which results in increased oxidation of C1QBP mRNA (PMID 32699268)
- [Air Pollutants results in increased abundance of Particulate Matter] which results in decreased expression of C1QBP mRNA (PMID 37586242)
- [Air Pollutants results in increased abundance of Particulate Matter analog] which results in decreased expression of C1QL1 mRNA (PMID 38156290)
- [Air Pollutants results in increased abundance of Particulate Matter] which results in decreased expression of C1QL1 mRNA (PMID 38156290)
- [Air Pollutants results in increased abundance of Particulate Matter] which results in decreased expression of C1QTNF1 mRNA (PMID 38156290)
- [Smoke results in increased abundance of Air Pollutants] which results in increased expression of C1QTNF12 mRNA (PMID 38245732)
- [Air Pollutants results in increased abundance of Particulate Matter] which results in decreased expression of C1QTNF2 mRNA (PMID 38156290)
- [Air Pollutants results in increased abundance of Particulate Matter] which results in increased expression of C1QTNF4 mRNA (PMID 37586242)
- [Air Pollutants results in increased abundance of [Acrolein co-treated with methacrylaldehyde co-treated with alpha-pinene co-treated with Ozone]] which results in increased expression of C1QTNF6 mRNA (PMID 32699268)
- [Air Pollutants results in increased abundance of Particulate Matter analog] which results in decreased expression of C1QTNF6 mRNA (PMID 38156290)
- [Air Pollutants results in increased abundance of Particulate Matter] which results in decreased expression of C1QTNF6 mRNA (PMID 38156290)
- [[Coal results in increased abundance of Smoke] which results in increased abundance of Air Pollutants] which results in increased expression of C1QTNF6 mRNA (PMID 26468118)
- [Air Pollutants results in increased abundance of [Acrolein co-treated with methacrylaldehyde co-treated with alpha-pinene co-treated with Ozone]] which results in decreased expression of C1R mRNA (PMID 32699268)
- [Air Pollutants results in increased abundance of Ozone] which affects the expression of C1R mRNA (PMID 35430440)
- [Air Pollutants results in increased abundance of Particulate Matter analog] which results in increased expression of C1R mRNA (PMID 38156290)
- [Air Pollutants results in increased abundance of Particulate Matter] which results in decreased expression of C1R mRNA (PMID 38156290)
- [Smoke results in increased abundance of Air Pollutants] which results in decreased expression of C1R mRNA (PMID 38245732)
- [Air Pollutants results in increased abundance of Particulate Matter] which results in decreased expression of C1RL mRNA (PMID 38156290)
- [Air Pollutants results in increased abundance of [Acrolein co-treated with methacrylaldehyde co-treated with alpha-pinene co-treated with Ozone]] which results in increased oxidation of C1S mRNA (PMID 32699268)
- [Air Pollutants results in increased abundance of Particulate Matter analog] which results in increased expression of C1S mRNA (PMID 38156290)
- [Air Pollutants results in increased abundance of Particulate Matter] which results in decreased expression of C1S mRNA (PMID 38156290)
- [Smoke results in increased abundance of Air Pollutants] which results in decreased expression of C1S mRNA (PMID 38245732)
- [Air Pollutants results in increased abundance of Particulate Matter] which results in increased expression of C20ORF204 mRNA (PMID 37586242)
- [Smoke results in increased abundance of Air Pollutants] which results in increased expression of C20ORF96 mRNA (PMID 38245732)
- [Air Pollutants results in increased abundance of Particulate Matter analog] which results in decreased expression of C21ORF58 mRNA (PMID 38156290)
- [Air Pollutants results in increased abundance of Particulate Matter] which results in decreased expression of C21ORF58 mRNA (PMID 38156290)
- [Smoke results in increased abundance of Air Pollutants] which results in increased expression of C21ORF58 mRNA (PMID 38245732)
- [Smoke results in increased abundance of Air Pollutants] which results in increased expression of C22ORF15 mRNA (PMID 38245732)
- [Smoke results in increased abundance of Air Pollutants] which results in increased expression of C22ORF23 mRNA (PMID 38245732)
- [Air Pollutants results in increased abundance of [Acrolein co-treated with methacrylaldehyde co-treated with alpha-pinene co-treated with Ozone]] which results in decreased expression of C2CD2 mRNA (PMID 32699268)
- [Air Pollutants results in increased abundance of Ozone] which affects the expression of C2CD2L mRNA (PMID 35430440)
- [Air Pollutants results in increased abundance of Particulate Matter] which results in increased expression of C2CD4B mRNA (PMID 37586242)
- [Air Pollutants results in increased abundance of Particulate Matter] which results in decreased expression of C2CD5 mRNA (PMID 37586242)
- [Air Pollutants results in increased abundance of Particulate Matter] which results in decreased expression of C2ORF42 mRNA (PMID 37586242)
- [Air Pollutants results in increased abundance of Ozone] which affects the expression of C2ORF49 mRNA (PMID 35430440)
- [Air Pollutants results in increased abundance of Particulate Matter] which results in decreased expression of C2ORF69 mRNA (PMID 37586242)
- [Smoke results in increased abundance of Air Pollutants] which results in decreased expression of C2ORF69 mRNA (PMID 38245732)
- [Air Pollutants results in increased abundance of Particulate Matter] which results in decreased expression of C2ORF74 mRNA (PMID 37586242)
- [Smoke results in increased abundance of Air Pollutants] which results in increased expression of C2ORF74 mRNA (PMID 38245732)
- [Air Pollutants results in increased abundance of Particulate Matter] which results in decreased expression of C2ORF76 mRNA (PMID 37586242)
- [Smoke results in increased abundance of Air Pollutants] which results in increased expression of C2ORF81 mRNA (PMID 38245732)
- [Air Pollutants results in increased abundance of Particulate Matter] which results in increased expression of C2ORF92 mRNA (PMID 37586242)
- [Air Pollutants results in increased abundance of Particulate Matter] which results in decreased expression of C3 mRNA (PMID 38156290)
- [Air Pollutants results in increased abundance of Particulate Matter] which results in increased expression of C3 mRNA (PMID 37586242)
- [Smoke results in increased abundance of Air Pollutants] which results in decreased expression of C3 mRNA (PMID 38245732)
- [Air Pollutants results in increased abundance of Ozone] which affects the expression of C3AR1 mRNA (PMID 35430440)
- [Air Pollutants results in increased abundance of Particulate Matter] which results in decreased expression of C3ORF18 mRNA (PMID 38156290)
- [Air Pollutants results in increased abundance of Particulate Matter analog] which results in increased expression of C3ORF33 mRNA (PMID 38156290)
- [Air Pollutants results in increased abundance of Particulate Matter] which results in increased expression of C3ORF33 mRNA (PMID 38156290)
- [Air Pollutants results in increased abundance of Particulate Matter] which results in decreased expression of C3ORF38 mRNA (PMID 37586242)
- [Air Pollutants results in increased abundance of Ozone] which affects the expression of C3ORF62 mRNA (PMID 35430440)
- [[Coal results in increased abundance of Smoke] which results in increased abundance of Air Pollutants] which results in decreased expression of C3ORF80 mRNA (PMID 26468118)
- [Air Pollutants results in increased abundance of [Acrolein co-treated with methacrylaldehyde co-treated with alpha-pinene co-treated with Ozone]] which results in increased oxidation of C4A mRNA (PMID 32699268)
- [Air Pollutants results in increased abundance of [Acrolein co-treated with methacrylaldehyde co-treated with alpha-pinene co-treated with Ozone]] which results in increased oxidation of C4B mRNA (PMID 32699268)
- [Air Pollutants results in increased abundance of Particulate Matter] which results in increased expression of C4BPA mRNA (PMID 37586242)
- [Air Pollutants results in increased abundance of Particulate Matter] which results in decreased expression of C4ORF46 mRNA (PMID 37586242)
- [Air Pollutants results in increased abundance of Ozone] which affects the expression of C5AR1 mRNA (PMID 35430440)
- [Air Pollutants results in increased abundance of Ozone] which affects the expression of C5ORF15 mRNA (PMID 35430440)
- [Air Pollutants results in increased abundance of Particulate Matter] which results in increased expression of C5ORF22 mRNA (PMID 38156290)
- [Air Pollutants results in increased abundance of [Acrolein co-treated with methacrylaldehyde co-treated with alpha-pinene co-treated with Ozone]] which results in decreased expression of C5ORF24 mRNA (PMID 32699268)
- [Air Pollutants results in increased abundance of Particulate Matter] which results in decreased expression of C5ORF24 mRNA (PMID 37586242)
- [[Coal results in increased abundance of Smoke] which results in increased abundance of Air Pollutants] which results in decreased expression of C5ORF24 mRNA (PMID 26468118)
- [Smoke results in increased abundance of Air Pollutants] which results in decreased expression of C5ORF24 mRNA (PMID 38245732)
- [Air Pollutants results in increased abundance of Particulate Matter] which results in decreased expression of C5ORF34 mRNA (PMID 37586242)
- [Air Pollutants results in increased abundance of Particulate Matter] which results in increased expression of C5ORF34 mRNA (PMID 38156290)
- [Air Pollutants results in increased abundance of Particulate Matter] which results in decreased expression of C5ORF46 mRNA (PMID 32487172)
- [Smoke results in increased abundance of Air Pollutants] which results in increased expression of C6ORF118 mRNA (PMID 38245732)
- [Air Pollutants results in increased abundance of Particulate Matter] which results in decreased expression of C6ORF120 mRNA (PMID 37586242)
- [Smoke results in increased abundance of Air Pollutants] which results in increased expression of C6ORF52 mRNA (PMID 38245732)
- [Air Pollutants results in increased abundance of Ozone] which affects the expression of C6ORF62 mRNA (PMID 35430440)
- [Air Pollutants results in increased abundance of Particulate Matter] which results in decreased expression of C6ORF62 mRNA (PMID 37586242)
- [Air Pollutants results in increased abundance of Ozone] which affects the expression of C6ORF89 mRNA (PMID 35430440)
- [[Coal results in increased abundance of Smoke] which results in increased abundance of Air Pollutants] which results in increased expression of C7ORF25 mRNA (PMID 26468118)
- [Smoke results in increased abundance of Air Pollutants] which results in increased expression of C7ORF57 mRNA (PMID 38245732)
- [Air Pollutants results in increased abundance of Particulate Matter] which results in decreased expression of C8ORF37 mRNA (PMID 37586242)
- [Air Pollutants results in increased abundance of Ozone] which affects the expression of C8ORF58 mRNA (PMID 35430440)
- [Air Pollutants results in increased abundance of Particulate Matter] which results in decreased expression of C8ORF58 mRNA (PMID 38156290)
- [Air Pollutants results in increased abundance of Particulate Matter] which results in increased expression of C8ORF74 mRNA (PMID 37586242)
- [Air Pollutants results in increased abundance of Ozone] which affects the expression of C8ORF76 mRNA (PMID 35430440)
- [Air Pollutants results in increased abundance of Particulate Matter] which results in decreased expression of C8ORF76 mRNA (PMID 37586242)
- [Air Pollutants results in increased abundance of Particulate Matter] which results in decreased expression of C8ORF88 mRNA (PMID 37586242)
- [Air Pollutants results in increased abundance of Particulate Matter] which results in decreased expression of C9ORF40 mRNA (PMID 37586242)
- [Air Pollutants results in increased abundance of Particulate Matter] which results in increased expression of C9ORF50 mRNA (PMID 37586242)
- [Air Pollutants results in increased abundance of Particulate Matter] which results in decreased expression of CA11 mRNA (PMID 38156290)
- [Air Pollutants results in increased abundance of Particulate Matter] which results in decreased expression of CA12 mRNA (PMID 38156290)
- [Air Pollutants results in increased abundance of Particulate Matter] which results in increased expression of CA4 mRNA (PMID 37586242)
- [Air Pollutants results in increased abundance of Ozone] which affects the expression of CA5B mRNA (PMID 35430440)
- [[Coal results in increased abundance of Smoke] which results in increased abundance of Air Pollutants] which results in increased expression of CA8 mRNA (PMID 26468118)
- [Air Pollutants results in increased abundance of [Benzo(a)pyrene co-treated with ceric oxide]] which results in decreased expression of CA9 protein (PMID 36982514)
- [Air Pollutants results in increased abundance of ceric oxide] which results in decreased expression of CA9 protein (PMID 36982514)
- [Air Pollutants results in increased abundance of Particulate Matter analog] which results in decreased expression of CA9 mRNA (PMID 38156290)
- [Air Pollutants results in increased abundance of Particulate Matter] which results in decreased expression of CA9 mRNA (PMID 38156290)
- [Smoke results in increased abundance of Air Pollutants] which results in increased expression of CA9 mRNA (PMID 38245732)
- [Air Pollutants results in increased abundance of Particulate Matter] which results in decreased expression of CAAP1 mRNA (PMID 37586242)
- [Smoke results in increased abundance of Air Pollutants] which results in increased expression of CABCOCO1 mRNA (PMID 38245732)
- [Air Pollutants results in increased abundance of [Acrolein co-treated with methacrylaldehyde co-treated with alpha-pinene co-treated with Ozone]] which results in decreased expression of CABIN1 mRNA (PMID 32699268)
- [Air Pollutants results in increased abundance of Particulate Matter] which results in increased expression of CABIN1 mRNA (PMID 37586242)
- [Air Pollutants results in increased abundance of Particulate Matter analog] which results in decreased expression of CACFD1 mRNA (PMID 38156290)
- [Air Pollutants results in increased abundance of Particulate Matter] which results in decreased expression of CACFD1 mRNA (PMID 38156290)
- [Air Pollutants results in increased abundance of Nitrogen Dioxide] which results in decreased methylation of CACNA2D1 gene (PMID 28843141)
- [Air Pollutants results in increased abundance of Particulate Matter] which results in increased expression of CACNA2D2 mRNA (PMID 37586242)
- [Air Pollutants results in increased abundance of Nitrogen Oxides] which affects the methylation of CACNA2D3 gene (PMID 34941772)
- [Air Pollutants results in increased abundance of Particulate Matter analog] which results in decreased expression of CACNB2 mRNA (PMID 38156290)
- [Air Pollutants results in increased abundance of Particulate Matter] which results in decreased expression of CACNB2 mRNA (PMID 38156290)
- [Air Pollutants results in increased abundance of Particulate Matter analog] which results in decreased expression of CACNB3 mRNA (PMID 38156290)
- [Air Pollutants results in increased abundance of Particulate Matter] which results in decreased expression of CACNB3 mRNA (PMID 38156290)
- [Air Pollutants results in increased abundance of Ozone] which affects the expression of CACNB4 mRNA (PMID 35430440)
- [Air Pollutants results in increased abundance of Particulate Matter] which results in decreased expression of CACNG4 mRNA (PMID 38156290)
- [Air Pollutants results in increased abundance of Particulate Matter] which results in decreased expression of CACNG6 mRNA (PMID 38200189)
- [Smoke results in increased abundance of Air Pollutants] which results in increased expression of CACTIN mRNA (PMID 38245732)
- [Air Pollutants results in increased abundance of Ozone] which affects the expression of CACUL1 mRNA (PMID 35430440)
- [Air Pollutants results in increased abundance of Particulate Matter] which results in decreased expression of CACYBP mRNA (PMID 37586242)
- [Air Pollutants results in increased abundance of [Acrolein co-treated with methacrylaldehyde co-treated with alpha-pinene co-treated with Ozone]] which results in decreased expression of CAD mRNA (PMID 32699268)
- [Air Pollutants results in increased abundance of Particulate Matter analog] which results in decreased expression of CADM3 mRNA (PMID 38156290)
- [Air Pollutants results in increased abundance of Particulate Matter] which results in decreased expression of CADM3 mRNA (PMID 38156290)
- [Air Pollutants results in increased abundance of Particulate Matter] which results in decreased expression of CADPS2 mRNA (PMID 37586242)
- [Air Pollutants results in increased abundance of Ozone] which affects the expression of CALCOCO1 mRNA (PMID 35430440)
- [Air Pollutants results in increased abundance of [Acrolein co-treated with methacrylaldehyde co-treated with alpha-pinene co-treated with Ozone]] which results in increased oxidation of CALCOCO2 mRNA (PMID 32699268)
- [Air Pollutants results in increased abundance of [Acrolein co-treated with methacrylaldehyde co-treated with alpha-pinene co-treated with Ozone]] which results in decreased expression of CALD1 mRNA (PMID 32699268)
- [Air Pollutants results in increased abundance of Particulate Matter] which results in decreased expression of CALD1 mRNA (PMID 38156290)
- [Smoke results in increased abundance of Air Pollutants] which results in decreased expression of CALD1 mRNA (PMID 38245732)
- [Air Pollutants results in increased abundance of Ozone] which affects the expression of CALHM2 mRNA (PMID 35430440)
- [Air Pollutants results in increased abundance of Particulate Matter] which results in decreased expression of CALHM2 mRNA (PMID 38156290)
- [Air Pollutants results in increased abundance of [Acrolein co-treated with methacrylaldehyde co-treated with alpha-pinene co-treated with Ozone]] which results in increased expression of and results in increased oxidation of CALM1 mRNA (PMID 32699268)
- [Air Pollutants results in increased abundance of Ozone] which affects the expression of CALM1 mRNA (PMID 35430440)
- [Air Pollutants results in increased abundance of Particulate Matter] which results in decreased expression of CALM1 mRNA (PMID 38156290)
- [Smoke results in increased abundance of Air Pollutants] which results in increased expression of CALM1 mRNA (PMID 38245732)
- [Air Pollutants results in increased abundance of [Acrolein co-treated with methacrylaldehyde co-treated with alpha-pinene co-treated with Ozone]] which results in decreased expression of CALM2 mRNA (PMID 32699268)
- [Air Pollutants results in increased abundance of Ozone] which affects the expression of CALM2 mRNA (PMID 35430440)
- [Air Pollutants results in increased abundance of Particulate Matter] which results in decreased expression of CALM2 mRNA (PMID 37586242)
- [Air Pollutants results in increased abundance of Ozone] which affects the expression of CALM3 mRNA (PMID 35430440)
- [Air Pollutants results in increased abundance of Particulate Matter] which results in decreased expression of CALM3 mRNA (PMID 38156290)
- [Air Pollutants results in increased abundance of Particulate Matter analog] which results in decreased expression of CALML3 mRNA (PMID 38156290)
- [Air Pollutants results in increased abundance of Particulate Matter] which results in decreased expression of CALML3 mRNA (PMID 38156290)
- [Smoke results in increased abundance of Air Pollutants] which results in increased expression of CALML3 mRNA (PMID 38245732)
- [Air Pollutants results in increased abundance of Particulate Matter] which results in decreased expression of CALML3-AS1 mRNA (PMID 38200189)
- [Smoke results in increased abundance of Air Pollutants] which results in increased expression of CALML4 mRNA (PMID 38245732)
- [Air Pollutants results in increased abundance of Particulate Matter analog] which results in decreased expression of CALML5 mRNA (PMID 38156290)
- [Air Pollutants results in increased abundance of Particulate Matter] which results in decreased expression of CALML5 mRNA (PMID 38156290)
- [Air Pollutants results in increased abundance of Particulate Matter] which results in increased expression of CALML5 mRNA (PMID 37586242)
- [Air Pollutants results in increased abundance of [Acrolein co-treated with methacrylaldehyde co-treated with alpha-pinene co-treated with Ozone]] which results in increased oxidation of CALR mRNA (PMID 32699268)
- [Air Pollutants results in increased abundance of Particulate Matter] which results in increased expression of CALR mRNA (PMID 37586242)
- [Air Pollutants results in increased abundance of Ozone] which affects the expression of CALU mRNA (PMID 35430440)
- [Air Pollutants results in increased abundance of Ozone] which affects the expression of CAMK1 mRNA (PMID 35430440)
- [Air Pollutants results in increased abundance of Particulate Matter analog] which results in decreased expression of CAMK1D mRNA (PMID 38156290)
- [Air Pollutants results in increased abundance of Particulate Matter] which results in decreased expression of CAMK1D mRNA (PMID 38156290)
- [Air Pollutants results in increased abundance of Particulate Matter analog] which results in decreased expression of CAMK2B mRNA (PMID 38156290)
- [Air Pollutants results in increased abundance of Particulate Matter] which results in decreased expression of CAMK2B mRNA (PMID 38156290)
- [Air Pollutants results in increased abundance of Particulate Matter analog] which results in decreased expression of CAMK2N1 mRNA (PMID 38156290)
- [Air Pollutants results in increased abundance of Particulate Matter] which results in decreased expression of CAMK2N1 mRNA (PMID 37586242)
- [Smoke results in increased abundance of Air Pollutants] which results in decreased expression of CAMK2N1 mRNA (PMID 38245732)
- [Air Pollutants results in increased abundance of Particulate Matter analog] which results in decreased expression of CAMK2N2 mRNA (PMID 38156290)
- [Air Pollutants results in increased abundance of Particulate Matter] which results in decreased expression of CAMK2N2 mRNA (PMID 38156290)
- [Air Pollutants results in increased abundance of [Acrolein co-treated with methacrylaldehyde co-treated with alpha-pinene co-treated with Ozone]] which results in decreased expression of CAMK4 mRNA (PMID 32699268)
- [Air Pollutants results in increased abundance of [Acrolein co-treated with methacrylaldehyde co-treated with alpha-pinene co-treated with Ozone]] which results in increased oxidation of CAMKK1 mRNA (PMID 32699268)
- [Air Pollutants results in increased abundance of Ozone] which affects the expression of CAMKK1 mRNA (PMID 35430440)
- [Air Pollutants results in increased abundance of Ozone] which affects the expression of CAMKK2 mRNA (PMID 35430440)
- [Air Pollutants results in increased abundance of Particulate Matter] which results in decreased expression of CAMLG mRNA (PMID 37586242)
- [Air Pollutants results in increased abundance of Particulate Matter] which results in decreased expression of CAMP mRNA (PMID 38200189)
- [Air Pollutants results in increased abundance of [Acrolein co-treated with methacrylaldehyde co-treated with alpha-pinene co-treated with Ozone]] which results in decreased expression of CAMSAP1 mRNA (PMID 32699268)
- [Air Pollutants results in increased abundance of Particulate Matter] which results in increased expression of CAMSAP3 mRNA (PMID 37586242)
- [Air Pollutants results in increased abundance of Ozone] which affects the expression of CAMTA2 mRNA (PMID 35430440)
- [Air Pollutants results in increased abundance of Particulate Matter analog] which results in increased expression of CAMTA2 mRNA (PMID 38156290)
- [Air Pollutants results in increased abundance of Particulate Matter] which results in increased expression of CAMTA2 mRNA (PMID 38156290)
- [Air Pollutants results in increased abundance of [Acrolein co-treated with methacrylaldehyde co-treated with alpha-pinene co-treated with Ozone]] which results in increased expression of CANT1 mRNA (PMID 32699268)
- [Air Pollutants results in increased abundance of [Acrolein co-treated with methacrylaldehyde co-treated with alpha-pinene co-treated with Ozone]] which results in decreased expression of and results in increased oxidation of CANX mRNA (PMID 32699268)
- [Air Pollutants results in increased abundance of [Acrolein co-treated with methacrylaldehyde co-treated with alpha-pinene co-treated with Ozone]] which results in increased oxidation of CAP1 mRNA (PMID 32699268)
- [Air Pollutants results in increased abundance of Particulate Matter] which results in decreased expression of CAP1 mRNA (PMID 37586242)
- [Air Pollutants results in increased abundance of Particulate Matter] which results in decreased expression of CAP2 mRNA (PMID 37586242)
- [Air Pollutants results in increased abundance of [Acrolein co-treated with methacrylaldehyde co-treated with alpha-pinene co-treated with Ozone]] which results in increased oxidation of CAPG mRNA (PMID 32699268)
- [Air Pollutants results in increased abundance of Particulate Matter analog] which results in decreased expression of CAPN1 mRNA (PMID 38156290)
- [Air Pollutants results in increased abundance of Particulate Matter] which results in decreased expression of CAPN1 mRNA (PMID 38156290)
- [Air Pollutants results in increased abundance of [Acrolein co-treated with methacrylaldehyde co-treated with alpha-pinene co-treated with Ozone]] which results in increased oxidation of CAPN10 mRNA (PMID 32699268)
- [Air Pollutants results in increased abundance of Particulate Matter] which results in decreased expression of CAPN12 mRNA (PMID 38156290)
- [Smoke results in increased abundance of Air Pollutants] which results in decreased expression of CAPN13 mRNA (PMID 38245732)
- [Air Pollutants results in increased abundance of Particulate Matter] which results in decreased expression of CAPN1-AS1 mRNA (PMID 38200189)
- [Air Pollutants results in increased abundance of Particulate Matter] which results in increased expression of CAPN3 mRNA (PMID 37586242)
- [Air Pollutants results in increased abundance of [Acrolein co-treated with methacrylaldehyde co-treated with alpha-pinene co-treated with Ozone]] which results in increased expression of CAPN5 mRNA (PMID 32699268)
- [Air Pollutants results in increased abundance of Particulate Matter analog] which results in increased expression of CAPN5 mRNA (PMID 38156290)
- [Air Pollutants results in increased abundance of Particulate Matter] which results in increased expression of CAPN5 mRNA (PMID 38156290)
- [Air Pollutants results in increased abundance of Particulate Matter] which results in increased expression of CAPN8 mRNA (PMID 37586242)
- [Air Pollutants results in increased abundance of Ozone] which affects the expression of CAPNS2 mRNA (PMID 35430440)
- [Air Pollutants results in increased abundance of [Acrolein co-treated with methacrylaldehyde co-treated with alpha-pinene co-treated with Ozone]] which results in decreased expression of and results in increased oxidation of CAPRIN1 mRNA (PMID 32699268)
- [Air Pollutants results in increased abundance of Ozone] which affects the expression of CAPRIN1 mRNA (PMID 35430440)
- [Air Pollutants results in increased abundance of Particulate Matter analog] which results in decreased expression of CAPS mRNA (PMID 38156290)
